Pathway figure: Biochemical pathway of the formation of different lactones from ricinoleic acid (modified from )
Paper: Biotransformations Utilizing β-Oxidation Cycle Reactions in the Synthesis of Natural Compounds and Medicines. Alina Œwizdor, et al. Int J Mol Sci. 2012;13(12):16514-16543. PMC3546705, F2

Caption: Biochemical pathway of the formation of different lactones from ricinoleic acid (modified from []). The reactions and enzymes implicated in β-oxidation at the C10 stage are shown in the rectangles.
